4-tert-octylphenol
Lepomis macrochirus, Comparative Toxicogenomics Database, MeSH C105260

4-tert-octylphenol results in increased activity of protein:
- ESR1 (PMID 24689804)
